Caption: Proposed model for the major degradation pathways of F508del- and wt CFTR. (i) Synthesis of CFTR occurs with its concomitant insertion in the ER membrane and attachment of an Hsc70/Hdj-2 (or Hsp70/Hdj-1) pair to nascent cytosolic domains, as described previously (, ). Other authors have described increased levels of Hsc70/Hdj-2 complexes with F508del-CFTR relative to wt CFTR and expression of NBD1 as the earliest point at which Hsc70/Hdj-2 could bind the nascent CFTR polypeptidic chain (). The same study reported that complex formation between Hdj-2 and nascent wt CFTR was greatly reduced after expression of the R domain, suggesting NBD1-R domain interaction as a critical point in CFTR folding. The cell thus seems to use this Hsc70/Hsp70 control as the first checkpoint to assess CFTR conformation, and we propose that it is the major mechanism to discard F508del-CFTR. Prolonged retention of unfolded F508del-CFTR by Hsc70 at this point enables CHIP to interact with Hsc70/Hsp70 (probably by displacing Hdj-2) and causes the mutant to be degraded through the Hsc70-CHIP-UbcH5a pathway (, ). The E2 Ubc6 may also contribute to F508del-CFTR ERAD (). Contrary to what happens with F508del-CFTR, wt CFTR, for which NBD1-R intramolecular interaction and folding is achieved, proceeds in the folding pathway through interaction of its N-glycosyl residues (ii) with calnexin (iii). Wt CFTR acquires its native conformation through successive rounds of release-deglucosylation (iv) and rebinding-reglucosylation (v) to calnexin, which also constitutes the second ERQC checkpoint. Upon successful folding, CFTR exits the ER, proceeding through the secretory pathway (vi). However, prolonged presence in the calnexin cycle may cause misfolded CFTR to become a substrate of mannosidase I (vii). This enzyme trims mannose residues from the protein glycan moiety, possibly generating the Man8B glycan intermediate that is recognized by EDEM, which targets the client protein to ERAD (viii). We call this ER-degradative pathway GERAD, to indicate its dependence on the glycan moiety. According to this model, F508del-CFTR follows a major degradative pathway from the first (Hsc70-dependent) ERQC checkpoint, whereas misfolded wt CFTR undergoes proteolytic GERAD at the second (calnexin-dependent) one (see the text for a description).
Paper: Most F508del-CFTR Is Targeted to Degradation at an Early Folding Checkpoint and Independently of Calnexin. Carlos M. Farinha, et al. Mol Cell Biol. 2005 Jun;25(12):5242-5252. PMC1140594, FIG. 9
Pathway figure: Proposed model for the major degradation pathways of F508del- and wt CFTR
